MNXR142698: SA biomass 8 without ions

Reaction: 20000 ADP (MNXM40333) + 20000 phosphate (MNXM9) = BIOMASS + 4.01 GMP (MNXM1101285) + 0.01 (6R)-5,10-methylene-5,6,7,8-tetrahydrofolate (MNXM1102150) + 0.01 (6R)-10-formyltetrahydrofolate (MNXM1102376) + 2.2 CMP (MNXM1103302) + 0.01 (6S)-5,6,7,8-tetrahydrofolate (MNXM1103936) + 2.39 UMP (MNXM1104823) + 0.01 siroheme (MNXM1104857) + 6.6 L-alanine (MNXM1105732) + 1.22 N-acetyl-alpha-D-glucosamine 1-phosphate (MNXM1105798) + 0.38 N-acetyl-D-glucosamine (MNXM1105935) + 5.21 L-leucine (MNXM1106761) + 1.78 UDP-N-acetyl-alpha-D-muramate (MNXM1107410) + 0.01 Fe(II)-heme o (MNXM1107744) + 1.45 L-histidine (MNXM1107769) + 4.48 L-asparagine (MNXM1107821) + 2.12 L-proline (MNXM114) + 5.3 Glucosyl Phosphoglycerol (SA) (MNXM11696) + 0.01 putrescine (MNXM118) + 0.01 spermidine (MNXM124) + 0.23 D-Glucosamine 1-phosphate (MNXM1364051) + 0.01 FAD (MNXM1364149) + 5.45 L-lysine (MNXM1364268) + 4.48 L-aspartate (MNXM1364497) + 2.54 L-threonine (MNXM142) + 4.12 L-valine (MNXM199) + 0.73 dTMP (MNXM257) + 0.53 dCMP (MNXM266) + 3.51 glycine (MNXM29) + 0.01 Phosphatidylalanine SA2 (MNXM3692) + 0.01 Phosphatidylglycine SA2 (MNXM3695) + 0.01 Phosphatidylleucine SA2 (MNXM3696) + 0.15 Phosphatidyllysine SA2 (MNXM3697) + 8.72 L-glutamine (MNXM37) + 20000 ATP (MNXM3) + 0.76 dAMP (MNXM432) + 2.86 Minor teichoic acid (acetylgalactosamine glucose phosphate, n=30) (MNXM5305) + 0.01 NADP(+) (MNXM5) + 1.27 (2S,6S)-2,6-diaminopimelate (MNXM644) + 3.11 AMP (MNXM728294) + 4.06 L-isoleucine (MNXM728337) + 0.01 thiamine (MNXM730135) + 0.6 dGMP (MNXM736654) + 2.6 L-serine (MNXM737787) + 0.79 L-cysteine (MNXM738068) + 1.94 L-methionine (MNXM738804) + 3.88 L-arginine (MNXM739527) + 9.68 L-glutamate (MNXM741173) + 1.27 L-tryptophan (MNXM741553) + 3.33 L-phenylalanine (MNXM741664) + 2.3 L-tyrosine (MNXM76) + 0.01 NAD(+) (MNXM8) + 0.42 1,2-Daicylglycerol (Saureus) (MNXM91042) + 2.31 Phosphatidylglycerol (Saureus) (MNXM91683) + 2.51 Cardiolipin (Saureus) (MNXM92162) + 0.012068 Diglucosyl-diacylglycerol (SA) 2 (MNXM92278) + 0.89 Phosphatidylethanolamine (Saureus) (MNXM92561) + 0.01 SA Free Fatty Acids (MNXM92650) + 20000 H2O (WATER)
Not balanced or not checked.

The same reaction in each source database:
- BiGG BIOMASS_SA_8a (SA biomass 8 without ions): 20000 ADP C10H12N5O10P2 + 20000 H+ + 20000 Phosphate = BIOMASS + 0.01 10-Formyltetrahydrofolate + 1.27 LL-2,6-Diaminoheptanedioate + 0.38 N-Acetyl-D-glucosamine + 1.22 N-Acetyl-D-glucosamine 1-phosphate + 6.6 L-Alanine + 3.11 AMP C10H12N5O7P + 3.88 L-Arginine + 4.48 L-Asparagine + 4.48 L-Aspartate + 20000 ATP C10H12N5O13P3 + 2.2 CMP C9H12N3O8P + 0.79 L-Cysteine + 0.76 DAMP C10H12N5O6P + 0.53 DCMP C9H12N3O7P + 0.6 DGMP C10H12N5O7P + 0.73 DTMP C10H13N2O8P + 0.01 Flavin adenine dinucleotide oxidized + 0.23 D-Glucosamine 1-phosphate + 8.72 L-Glutamine + 9.68 L-Glutamate + 3.51 Glycine + 4.01 GMP C10H12N5O8P + 20000 H2O H2O + 0.01 Heme O C49H56FeN4O5 + 1.45 L-Histidine + 4.06 L-Isoleucine + 5.21 L-Leucine + 5.45 L-Lysine + 1.94 L-Methionine + 0.01 5,10-Methylenetetrahydrofolate + 0.01 Nicotinamide adenine dinucleotide + 0.01 Nicotinamide adenine dinucleotide phosphate + 3.33 L-Phenylalanine + 2.12 L-Proline + 0.01 Putrescine + 2.6 L-Serine + 0.01 Siroheme C42H36FeN4O16 + 0.01 Spermidine + 0.01 5,6,7,8-Tetrahydrofolate + 0.01 Thiamin + 2.54 L-Threonine + 1.27 L-Tryptophan + 2.3 L-Tyrosine + 1.78 UDP-N-acetylmuramate + 2.39 UMP C9H11N2O9P + 4.12 L-Valine + 0.42 1,2-Daicylglycerol (Saureus) + 0.01 SA Free Fatty Acids + 2.51 Cardiolipin (Saureus) + 0.012068 Diglucosyl-diacylglycerol (SA) 2 + 5.3 Glucosyl Phosphoglycerol (SA) + 0.01 Phosphatidylalanine SA2 + 0.89 Phosphatidylethanolamine (Saureus) + 2.31 Phosphatidylglycerol (Saureus) + 0.01 Phosphatidylglycine SA2 + 0.01 Phosphatidylleucine SA2 + 0.15 Phosphatidyllysine SA2 + 2.86 Minor teichoic acid (acetylgalactosamine glucose phosphate, n=30)
